Organism: Homo sapiens
Source: miRTarBase
Content: experimentally tested microRNA to target interactions; genes are those of the organism named

Weak evidence from CLASH, PMID 23622248 (2):
- VIM (vimentin)
- RPLP1 (ribosomal protein lateral stalk subunit P1)

Weak evidence from HITS-CLIP, PMID 23824327 (4):
KDM2B, PLXDC2, PSMB5, RNASEH2B

Weak evidence from HITS-CLIP, PMID 28735896 (1):
- NCS1 (neuronal calcium sensor 1)

Weak evidence from PAR-CLIP, PMID 20371350 (1):
TMC5

Weak evidence from PAR-CLIP, PMID 22012620 (1):
- MAML2 (mastermind like transcriptional coactivator 2)

Weak evidence from PAR-CLIP, PMID 23446348 (2):
FKBP14 GINS4

Weak evidence from PAR-CLIP, PMID 23592263 (1):
PODXL

Weak evidence from PAR-CLIP, PMID 26701625 (1):
LATS2

microRNA: hsa-miR-3605-3p
